Text mining of the figure suggests these Homo sapiens genes: GRB2, PTEN, BRAF, MTOR

Caption: Intracellular vascular endothelial growth factor (VEGF) signal transduction pathway. Ligands bind to membrane receptors, which are phosphorylated, leading to activation of several cytoplasmic messengers, which activate transcription factors in the nucleus that involves target genes implicated in the proliferation, angiogenesis, apoptosis, and tumor invasion. Shown are some targeted therapies and their main inhibition targets [–]. aVEGF A–D ligands bind to VEGF receptors 1–3 with specific ligands preferentially binding to a specific receptor (e.g., VEGF A and C ligands bind to VEGF receptor 2); bmAb to VEGF A; ctargets VEGF A and B and placental growth factor (PlGF); dmAb to VEGF receptor 1; emAb to VEGF receptor 2.Abbreviations: AKT, protein kinase B; BCR-ABL, Philadelphia chromosome; BRaf, B-type RAF kinase; C-src, cellular sarcoma; Grb, growth factor receptor–bound protein; JAK/STAT, Janus kinases/signal transducers and activators of transcription; MAPK, mitogen-activated protein kinase; MEK, MAPK kinase; mTOR, mammalian target of rapamycin; PI(4,5)P2, phosphatidylinositol (3,4) biphosphate; PI(3,4,5)P3, phosphatidylinositol (3,4,5) triphosphate; PI3K, phosphatidylinositol 3-kinase; PTC, papillary thyroid cancer; PTEN, phosphatase and tensin homologue; RET, rearranged during transfection; Shc, Src homology 2 domain-containing transforming protein; Sos, son of sevenless protein. Adapted from []. Copyright 2010 Springer. Reprinted with kind permission from Springer Science+Business Media B.V.
Paper: Targeting Angiogenesis in Metastatic Breast Cancer. Sangeetha Reddy, et al. Oncologist. 2012 Aug;17(8):1014-1026. PMC3425519, F2
Pathway figure: Intracellular vascular endothelial growth factor (VEGF) signal transduction pathway
